Pathway: betaine biosynthesis via choline pathway
Organism: Escherichia coli (strain SMS-3-5 / SECEC)

Class: Amine and polyamine biosynthesis

Regulator: HTH-type transcriptional regulator BetI, gene betI (EcSMS35_0344), UniProt B1LIJ9
  Function: Repressor involved in the biosynthesis of the osmoprotectant glycine betaine. It represses transcription of the choline transporter BetT and the genes of BetAB involved in the synthesis of glycine betaine (By similarity).

Sub-pathway: betaine aldehyde from choline (cytochrome c reductase route)
Step 1 of 1: Oxygen-dependent choline dehydrogenase, gene betA (EcSMS35_0342), UniProt B1LIJ7, EC 1.1.99.1, 1.2.1.8
  choline + A = betaine aldehyde + AH2 [RHEA:17433]
  betaine aldehyde + NAD(+) + H2O = glycine betaine + NADH + 2 H(+) [RHEA:15305]
  Cofactors: FAD
  Evidence for the pathway: by sequence model

Sub-pathway: betaine from betaine aldehyde
Step 1 of 1: Betaine aldehyde dehydrogenase, gene betB (EcSMS35_0343), UniProt B1LIJ8, EC 1.2.1.8
  betaine aldehyde + NAD(+) + H2O => glycine betaine + NADH + 2 H(+) [RHEA:15305]
  Cofactors: K(+)
  Evidence for the pathway: by sequence model
